Pathway figure: Underlying mechanisms of n-3 PUFAs protecting metabolic syndrome
Paper: n-3 Polyunsaturated Fatty Acids and Metabolic Syndrome Risk: A Meta-Analysis. Xiao-fei Guo, et al. Nutrients. 2017 Jul;9(7):703. PMC5537818, F6
Automatic matches of the figure's words to Homo sapiens gene names (unchecked): FAS, TG, APOB, LPL, MYD88

Caption: The underlying mechanisms of n-3 PUFAs protecting metabolic syndrome. Dysfunctions of lipid metabolism and inflammation contribute to metabolic syndrome. The high lipolytic rate in visceral adipose provides the liver with large amounts of FFAs. Impaired fat oxidation stimulates fatty acid esterification into TG, together with an augmented synthesis of Apo B, cholesterol and the secretion of VLDL. Moreover. FFAs may result in the activation of TLR4 pathways. Fet-A functions as an adaptor between FFAs and TLR4 signaling in lipid-induced inflammation. FFAs stimulate TLR-4 signaling by binding Fet-A, which then binds TLR-4. JNK, IKK, and PKR play important roles in upregulating the transcription factors (including AP-1, NF-κB, and IRF), resulting in the production of inflammatory cytokines. Moreover, these kinases can inhibit insulin signaling via serine phosphorylation of IRS-1. n-3 PUFAs modulate lipid and lipoprotein metabolism. Reduced VLDL production in the liver largely results from decreased availability of FFAs released from adipose stores, together with suppression of lipogenic genes and induction of genes involved in fatty acid oxidation. Inhibition of FFAs released from visceral adipose tissue due to a higher circulating n-3 PUFAs concentration, the TLR-4/MyD88 signaling pathway would be suppressed. Accordingly, the expression levels of PKR, IKK, JNK are inhibited. Finally, the release of inflammatory cytokines from adipocytes will be decreased. PPAR are transcription factors and regulate gene expression. PPAR are activated by non-covalent binding of ligands, such as n-3 PUFAs and eicosanoid mediators. Through activation of PPAR, n-3 PUFAs are able to regulate metabolism and other cell and tissue responses, including adipocyte differentiation and inflammation. Activation of GPR120 by n-3 FUFAs through binding β-arrestin 2 and TAB1 could inhibit pro-inflammatory pathways. Abbreviations: PUFA, polyunsaturated fatty acid; FFAs, free fatty acids; Apo B, apolipoprotein B; IDL, intermediate-density lipoprotein; LPL, lipoprotein lipase; TAG, triacylglycerol; FA, fatty acid; Fet-A, Fetuin-A; TLR-4, toll-like receptor 4; AP-1, activator protein-1; IKK, inhibitor of NF-κB kinase; IRF, interferon regulatory factor; NF-κB, nuclear factor-κB; IRS-1, insulin receptor substrate 1; JNK, c-jun N-terminal kinase; PKR, protein kinase R; TRIF, TIR domain-containing adapter-inducing interferon-β; MyD88, myeloid differentiation factor 88. TAK1, transforming growth factor-activated kinase 1; TAB1, transforming growth factor-β activated kinase 1 binding protein 1; PPAR, peroxisome proliferator-activated receptor; GPR120, G-protein-coupled receptor 120.
